Curated chemical-gene interactions, Comparative Toxicogenomics Database
Organism: Homo sapiens

Effects on cell and tissue processes:
- the compound inhibits the reaction [tert-Butylhydroperoxide results in increased lipid oxidation], in Embryo, Mammalian, Fibroblasts, Cells, Cultured (PMID 11316812)
- the compound inhibits the reaction [[tert-Butylhydroperoxide results in increased lipid oxidation] which results in increased abundance of Thiobarbituric Acid Reactive Substances], in Embryo, Mammalian, Fibroblasts, Cells, Cultured (PMID 11316812)
- [the compound results in decreased positive regulation of mitotic cell cycle phase transition] which results in increased mitotic S phase, in Embryo, Mammalian, Fibroblasts, Cells, Cultured (PMID 11316812)
- the compound results in decreased positive regulation of cell population proliferation, in Embryo, Mammalian, Fibroblasts, Cells, Cultured (PMID 11316812)
- the compound results in decreased positive regulation of DNA biosynthetic process, in Embryo, Mammalian, Fibroblasts, Cells, Cultured (PMID 11316812)
- the compound results in decreased positive regulation of mitotic cell cycle phase transition, in Embryo, Mammalian, Fibroblasts, Cells, Cultured (PMID 11316812)

Compound: 3,5-dimethoxy-4'-hydroxystilbene (MeSH C506282)
